Lipoprotein biosynthesis (diacylglyceryl transfer) in Beijerinckia indica subsp. indica (strain ATCC 9039 / DSM 1715 / NCIMB 8712)

Class: Protein modification

Member: Phosphatidylglycerol--prolipoprotein diacylglyceryl transferase, gene lgt (Bind_3535), UniProt B2IFJ6, EC 2.5.1.145
  L-cysteinyl-[prolipoprotein] + a 1,2-diacyl-sn-glycero-3-phospho-(1'-sn-glycerol) = an S-1,2-diacyl-sn-glyceryl-L-cysteinyl-[prolipoprotein] + sn-glycerol 1-phosphate + H(+) [RHEA:56712]
  Location: Cell inner membrane; Multi-pass membrane protein
  Function: Catalyzes the transfer of the diacylglyceryl group from phosphatidylglycerol to the sulfhydryl group of the N-terminal cysteine of a prolipoprotein, the first step in the formation of mature lipoproteins.
  Evidence for the pathway: by sequence model
